Molecular mechanisms of ectopic rhodopsin-mediated signaling for optogenetic vision restoration
Advantages of human opsins in optogenetic visual restoration. Mihai Teodor Bica, et al. Front Neurosci. 2025 Nov 28;19(NA). PMC12698527, F3

Molecular mechanisms of ectopic rhodopsin-mediated signaling for optogenetic vision restoration. Schematic representation of three contexts in which human rod opsin (rhodopsin) is expressed ectopically in the degenerated retina to restore light sensitivity. Top: Illustration of the retinal structure with expression of ectopic rhodopsin either ubiquitously, in retinal ganglion cells (RGCs), bipolar (BP) cells or in degenerated inner photoreceptor segments. (A) RGC expression. Ectopically expressed rhodopsin couples to endogenous Gi/o proteins. Upon light activation, the Gα subunit inhibits adenylyl cyclase (AC), reducing cAMP levels and inactivating protein kinase A (PKA), which may affect downstream ion channels. The freed Gβγ dimer can modulate ion conductances, potentially opening GIRK channels (leading to hyperpolarization) or altering TRP channel activity (which may depolarize the cell). Due to lack of native phototransduction machinery (e.g., PDE6, cGMP-gated channels), the net effect is cell-type-dependent and variable, but in some RGCs results in weak, light-evoked spiking. (B) ON-BP cell expression. Ectopic rhodopsin activates the native mGluR6 signaling cascade. Light-driven activation of Gi/o leads to Gβγ-mediated closure of TRPM1 cation channels, mimicking the effect of glutamate binding to mGluR6 in the dark. This results in hyperpolarization of the BP cell and a reduction in glutamate release onto downstream RGCs. Although the polarity of response is inverted compared to the native ON pathway, modulation of glutamate output is preserved. (C) Remnant cone photoreceptor expression. Light activation of ectopic rhodopsin triggers the canonical phototransduction cascade. Activated transducin (Gα) stimulates PDE, which hydrolyses cGMP, leading to closure of cGMP-gated cation channels in the outer segment membrane. This causes hyperpolarization and reduced glutamate release onto ON-BP cells. The downstream BP cell expresses mGluR6, which remains inactive in light, allowing TRPM1 channels to open and the cell to depolarize and thus preserving natural signal polarity. Created in BioRender. Bica, M. (2025) https://BioRender.com/hm4f3tn
